Cefpiramide sodium
KEGG compound C13376

Properties
* Formula: C25H23N8O7S2. Na
* Exact mass: 634.1029
* Mol weight: 634.62

Comment
* Same as: D01904

Cross-references
* CAS: 74849-93-7
* PubChem: 586120
* NIKKAJI: J23.602K
